N-Cyclohexylformamide (cpd08356) in ModelSEED biochemistry

formula C7H13NO, charge 0, mass 127.0; SMILES O=CNC1CCCCC1; InChIKey SWGXDLRCJNEEGZ-UHFFFAOYSA-N

Synonyms: CYCLOHEXYLFORMAMIDE; N-Cyclohexylformamid; N-Zyklohexylformamid; N-formylcyclohexylamine; formamidocyclohexane

KEGG C11519; MetaCyc N-CYCLOHEXYLFORMAMIDE; ChEBI 17945

Consumed in:
- N-Cyclohexylformamide => H2O + Cyclohexyl isocyanide (rxn04023, EC 4.2.1.103)
- H2O + N-Cyclohexylformamide => Formate + Cyclohexanamine (rxn04749, EC 3.5.1.-)